Enzyme: (R)-1-hydroxy-2-aminoethylphosphonate ammonia-lyase
EC 4.3.1.33
Class: Lyases > Carbon-nitrogen lyases > Ammonia-lyases
Systematic name: (1R)-(2-amino-1-hydroxyethyl)phosphonate ammonia-lyase
Also called: pbfA (gene name)

## Reaction
(1R)-(2-amino-1-hydroxyethyl)phosphonate = phosphonoacetaldehyde + NH3 (overall reaction)
(1a) (1R)-(2-amino-1-hydroxyethyl)phosphonate = (E)-2-aminoethenylphosphonate + H2O
(1b) (E)-2-aminoethenylphosphonate + H2O = phosphonoacetaldehyde + NH3

## Reactions in KEGG
(1R)-(2-Amino-1-hydroxyethyl)phosphonate <=> Phosphonoacetaldehyde + Ammonia (R13195)
(1R)-(2-Amino-1-hydroxyethyl)phosphonate <=> (E)-2-Aminoethenylphosphonate + H2O (R13193)
(E)-2-Aminoethenylphosphonate + H2O <=> Phosphonoacetaldehyde + Ammonia (R13194)

## Substrates
(1R)-(2-amino-1-hydroxyethyl)phosphonate; (E)-2-aminoethenylphosphonate; H2O

## Products
phosphonoacetaldehyde; NH3; (E)-2-aminoethenylphosphonate; H2O

## Pathways
Phosphonate and phosphinate metabolism (map00440)

## Comment
A pyridoxal 5'-phosphate enzyme. This bacterial enzyme, characterized from the marine bacterium Vibrio splendidus, expands the substrate scope of a widespread pathway for the degradation of 2-aminoethylphosphonate. The enzyme is highly specific and does not act on the S enantiomer of 1-hydroxy-2-aminoethylphosphonate or other structurally related compounds.

## Orthologs
(R)-1-hydroxy-2-aminoethylphosphonate ammonia-lyase (pbfA, K26913)

## History
EC 4.3.1.33 created 2023

## References
Zangelmi E et al. Discovery of a New, Recurrent Enzyme in Bacterial Phosphonate Degradation: (R)-1-Hydroxy-2-aminoethylphosphonate Ammonia-lyase. Biochemistry 60:1214-1225 (2021) PMID:33830741
